tgfb1b (ZFIN:ZDB-GENE-091028-1)
GO-CAM causal activity model. Organism: Danio rerio.

Annotated activities:
- tgfb1b acts causally upstream of or within hematopoietic stem cell differentiation [genetic interaction: PMID 27499523]